peptide chain release factor subunit 3
KEGG ortholog K03267
Symbol: ERF3, GSPT

Pathways:
* mRNA surveillance pathway (map03015)

Functional classification:
* KEGG Orthology (KO) > Brite Hierarchies > Protein families: genetic information processing > Messenger RNA biogenesis
* KEGG Orthology (KO) > Brite Hierarchies > Protein families: genetic information processing > Translation factors
* Messenger RNA biogenesis > Eukaryotic type > mRNA surveillance and transport factors > Surveillance factors > Surveillance complex
* Translation factors > Eukaryotic type > Release factors

Genes in model organisms:
* Homo sapiens (human): GSPT2, GSPT1
* Mus musculus (house mouse): Gspt1, Gspt2
* Drosophila melanogaster (fruit fly): eRF3
* Caenorhabditis elegans (nematode): erfa-3
* Saccharomyces cerevisiae (budding yeast): SUP35
* Arabidopsis thaliana (thale cress): AT1G18070
* Rattus norvegicus (rat): Gspt1, Gspt2
* Danio rerio (zebrafish): gspt1l, gspt1
* Schizosaccharomyces pombe (fission yeast): sup35
* Oryza sativa japonica (Japanese rice): 4329282, 4335338

Cross-references:
* GO: 0003747

References:
* Urakov VN et al. N-terminal region of Saccharomyces cerevisiae eRF3 is essential for the functioning of the eRF1/eRF3 complex beyond translation termination. BMC Mol Biol 7:34 (2006) doi:10.1186/1471-2199-7-34
* Chauvin C et al. Involvement of human release factors eRF3a and eRF3b in translation termination and regulation of the termination complex formation. Mol Cell Biol 25:5801-11 (2005) doi:10.1128/MCB.25.14.5801-5811.2005
